Organism: Zea mays
Source: GreenCells
Tissue: seedling

Published markers (5):
- Zm00001d006520:  -; https://doi.org/10.1016/j.cell.2021.04.014
- Zm00001d046170:  -; https://doi.org/10.1016/j.cell.2021.04.014
- Zm00001d044099:  -; https://doi.org/10.1016/j.cell.2021.04.014
- Zm00001d023929:  -; https://doi.org/10.1016/j.cell.2021.04.014
- Zm00001d031899:  -; https://doi.org/10.1016/j.cell.2021.04.014

Cell type: Mesophyll, seedling
